Targets of CDC28
Saccharomyces cerevisiae S288C, Saccharomyces Genome Database

Regulator gene: YBR160W, cyclin-dependent serine/threonine-protein kinase CDC28

Targets (307):
- LTE1 (YAL024C), mitotic regulator LTE1
- GIP4 (YAL031C), protein phosphatase regulator GIP4
- FUN19 (YAL034C), Fun19p
- FUN12 (YAL035W), translation initiation factor eIF5B
- CDC19 (YAL038W), pyruvate kinase CDC19
- NUP60 (YAR002W), FG-nucleoporin NUP60
- MST28 (YAR033W), DUP240 family protein MST28
- YBL005W-A, gag protein
- SLA1 (YBL007C), cytoskeletal protein-binding protein SLA1
- NCL1 (YBL024W), tRNA (cytosine-C5-)-methyltransferase
- POL12 (YBL035C), DNA-directed DNA polymerase alpha subunit POL12
- PSY4 (YBL046W), Psy4p
- EDE1 (YBL047C), Ede1p
- PIN4 (YBL051C), Pin4p
- SHP1 (YBL058W), protein phosphatase regulator SHP1
- BOI1 (YBL085W), Boi1p
- ECM21 (YBL101C), Ecm21p
- CHS2 (YBR038W), chitin synthase CHS2
- AKL1 (YBR059C), serine/threonine protein kinase AKL1
- ORC2 (YBR060C), origin recognition complex subunit 2
- BAP2 (YBR068C), branched-chain amino acid permease BAP2
- EXO84 (YBR102C), exocyst subunit EXO84
- SLI15 (YBR156C), Sli15p
- SDS24 (YBR214W), Sds24p
- ISW1 (YBR245C), chromatin-remodeling ATPase ISW1
- RIF1 (YBR275C), DNA-binding protein RIF1
- BUD3 (YCL014W), Bud3p
- YCL019W, gag-pol fusion protein
- SRO9 (YCL037C), Sro9p
- ABP1 (YCR088W), Abp1p
- SIR2 (YDL042C), NAD-dependent histone deacetylase SIR2
- STP4 (YDL048C), Stp4p
- ASM4 (YDL088C), FG-nucleoporin ASM4
- NUR1 (YDL089W), Nur1p
- BUG1 (YDL099W), Bug1p
- LYS21 (YDL131W), homocitrate synthase LYS21
- CMR1 (YDL156W), Cmr1p
- PAR32 (YDL173W), Par32p
- LYS20 (YDL182W), homocitrate synthase LYS20
- SEC31 (YDL195W), Sec31p
- HBT1 (YDL223C), Hbt1p
- SHS1 (YDL225W), septin SHS1
- GCS1 (YDL226C), GTPase-activating protein GCS1
- GYP7 (YDL234C), GTPase-activating protein GYP7
- NTH1 (YDR001C), alpha,alpha-trehalase NTH1
- SOK1 (YDR006C), Sok1p
- REG1 (YDR028C), protein phosphatase regulator REG1
- DBF4 (YDR052C), protein serine/threonine kinase activating protein DBF4
- VTC5 (YDR089W), Vtc5p
- GIS1 (YDR096W), histone demethylase GIS1
- MSH6 (YDR097C), mismatch repair ATPase MSH6
- STE5 (YDR103W), Ste5p
- FIN1 (YDR130C), Fin1p
- RGP1 (YDR137W), Rgp1p
- SWI5 (YDR146C), DNA-binding transcription factor SWI5
- SAC3 (YDR159W), Sac3p
- SEC7 (YDR170C), Arf family guanine nucleotide exchange factor SEC7
- REF2 (YDR195W), RNA-processing protein REF2
- ADR1 (YDR216W), DNA-binding transcription factor ADR1
- RAD9 (YDR217C), chromatin-binding protein RAD9
- SIR4 (YDR227W), chromatin-silencing protein SIR4
- YDR239C, uncharacterized protein
- SSD1 (YDR293C), mRNA-binding translational repressor SSD1
- GIC2 (YDR309C), Gic2p
- SUM1 (YDR310C), Sum1p
- YSP2 (YDR326C), Ysp2p
- PAL1 (YDR348C), Pal1p
- XRS2 (YDR369C), Xrs2p
- RGA2 (YDR379W), GTPase-activating protein RGA2
- SAC7 (YDR389W), GTPase-activating protein SAC7
- SIZ1 (YDR409W), SUMO ligase SIZ1
- RPL12B (YDR418W), 60S ribosomal protein uL11 RPL12B
- SIP1 (YDR422C), Sip1p
- PPZ2 (YDR436W), salt homeostasis regulator
- LRS4 (YDR439W), Lrs4p
- SSN2 (YDR443C), Ssn2p
- HEH2 (YDR458C), Heh2p
- GIN4 (YDR507C), protein kinase GIN4
- SLF1 (YDR515W), Slf1p
- MCM3 (YEL032W), MCM DNA helicase complex subunit MCM3
- GTA1 (YEL043W), Gta1p
- FIR1 (YER032W), Fir1p
- ZRG8 (YER033C), Zrg8p
- GIP2 (YER054C), Gip2p
- PTP3 (YER075C), tyrosine protein phosphatase PTP3
- YER079W, uncharacterized protein
- DOT6 (YER088C), Dot6p
- TSC11 (YER093C), TORC2 complex subunit TSC11
- SWI4 (YER111C), SBF complex DNA-binding subunit SWI4
- BOI2 (YER114C), Boi2p
- SCS2 (YER120W), phosphatidylinositol-binding protein SCS2
- SAK1 (YER129W), serine/threonine protein kinase SAK1
- PEA2 (YER149C), Pea2p
- BEM2 (YER155C), GTPase-activating protein BEM2
- SPT2 (YER161C), Spt2p
- BCK2 (YER167W), Bck2p
- RPH1 (YER169W), Rph1p
- BLM10 (YFL007W), proteasome activator BLM10
- STE2 (YFL026W), alpha-factor pheromone receptor STE2
- RIM15 (YFL033C), protein kinase RIM15
- MOB2 (YFL034C-B), Mob2p
- LAM5 (YFL042C), Lam5p
- FAB1 (YFR019W), 1-phosphatidylinositol-3-phosphate 5-kinase
- CDC14 (YFR028C), phosphoprotein phosphatase CDC14
- CDH1 (YGL003C), Cdh1p
- MIG1 (YGL035C), transcription factor MIG1
- TIF4632 (YGL049C), translation initiation factor eIF4G
- SDS23 (YGL056C), Sds23p
- LIF1 (YGL090W), Lif1p
- SPC105 (YGL093W), kinetochore-microtubule binding complex subunit SPC105
- SLD3 (YGL113W), Sld3p
- MDS3 (YGL197W), Mds3p
- STF2 (YGR008C), ATPase-stabilizing factor family protein
- DBF2 (YGR092W), serine/threonine-protein kinase DBF2
- ASK10 (YGR097W), Ask10p
- VSB1 (YGR125W), Vsb1p
- PBP1 (YGR178C), Pbp1p
- UBR1 (YGR184C), E3 ubiquitin-protein ligase UBR1
- YGR237C, uncharacterized protein
- PUP2 (YGR253C), proteasome core particle subunit alpha 5
- STE20 (YHL007C), mitogen-activated protein kinase kinase kinase kinase STE20
- WSC4 (YHL028W), Wsc4p
- OCA5 (YHL029C), Oca5p
- YSC84 (YHR016C), Ysc84p
- BRL1 (YHR036W), Brl1p
- HXT1 (YHR094C), hexose transporter HXT1
- KIC1 (YHR102W), putative serine/threonine protein kinase KIC1
- ORC6 (YHR118C), origin recognition complex subunit 6
- IGO2 (YHR132W-A), phosphatase regulator
- SKG6 (YHR149C), Skg6p
- SPO12 (YHR152W), Spo12p
- KEL1 (YHR158C), Kel1p
- TDA11 (YHR159W), Tda11p
- DNA2 (YHR164C), bifunctional ATP-dependent DNA helicase/ssDNA endodeoxyribonuclease DNA2
- NVJ1 (YHR195W), Nvj1p
- ATG45 (YIL024C), Atg45p
- ULP2 (YIL031W), SUMO protease ULP2
- BCY1 (YIL033C), cAMP-dependent protein kinase regulatory subunit BCY1
- MET30 (YIL046W), ubiquitin-binding SDF ubiquitin ligase complex subunit MET30
- YRB2 (YIL063C), Yrb2p
- MOB1 (YIL106W), Mob1p
- HOS4 (YIL112W), Hos4p
- POR2 (YIL114C), putative porin POR2
- NUP159 (YIL115C), FG-nucleoporin NUP159
- POG1 (YIL122W), Pog1p
- VHS2 (YIL135C), Vhs2p
- RRD1 (YIL153W), peptidylprolyl isomerase RRD1
- EGH1 (YIR007W), hydrolase
- DAL81 (YIR023W), Dal81p
- MAD3 (YJL013C), Mad3p
- BBC1 (YJL020C), Bbc1p
- NET1 (YJL076W), Net1p
- ALY2 (YJL084C), Aly2p
- BCK1 (YJL095W), mitogen-activated protein kinase kinase kinase BCK1
- ALB1 (YJL122W), Alb1p
- IDS2 (YJL146W), Ids2p
- FAR1 (YJL157C), cyclin-dependent protein serine/threonine kinase inhibiting protein FAR1
- HAL5 (YJL165C), protein kinase HAL5
- SWE1 (YJL187C), tyrosine protein kinase SWE1
- YJL193W, uncharacterized protein
- CDC6 (YJL194W), AAA family ATPase CDC6
- ECM25 (YJL201W), Ecm25p
- RAV1 (YJR033C), Rav1p
- PTK2 (YJR059W), protein kinase PTK2
- ACF4 (YJR083C), Acf4p
- BUD4 (YJR092W), Bud4p
- BYE1 (YKL005C), Bye1p
- RGT1 (YKL038W), Rgt1p
- SPC42 (YKL042W), Spc42p
- ASK1 (YKL052C), Ask1p
- MSN4 (YKL062W), stress-responsive transcriptional activator MSN4
- BUD2 (YKL092C), GTPase-activating protein BUD2
- MBR1 (YKL093W), Mbr1p
- HSL1 (YKL101W), protein kinase HSL1
- SEG2 (YKL105C), Seg2p
- TGL1 (YKL140W), sterol esterase
- KKQ8 (YKL168C), putative serine/threonine protein kinase KKQ8
- ASH1 (YKL185W), DNA-binding transcription repressor ASH1
- ALY1 (YKR021W), Aly1p
- TFA2 (YKR062W), transcription factor TFIIE subunit TFA2
- SIS2 (YKR072C), phosphopantothenoylcysteine decarboxylase complex subunit SIS2
- MSA2 (YKR077W), Msa2p
- TGL4 (YKR089C), triacylglycerol lipase
- SRL3 (YKR091W), DNA-binding protein SRL3
- SPA2 (YLL021W), Spa2p
- YLL032C, uncharacterized protein
- VPS13 (YLL040C), membrane morphogenesis protein VPS13
- MMP1 (YLL061W), S-methylmethionine permease MMP1
- SSK1 (YLR006C), mitogen-activated protein kinase kinase kinase SSK1
- POM34 (YLR018C), Pom34p
- MLO50 (YLR049C), Mlo50p
- SMC4 (YLR086W), condensin subunit SMC4
- KIN2 (YLR096W), serine/threonine protein kinase KIN2
- MSL5 (YLR116W), mRNA splicing protein MSL5
- ACE2 (YLR131C), DNA-binding transcription factor ACE2
- SEC10 (YLR166C), exocyst subunit SEC10
- TOS4 (YLR183C), Tos4p
- MMR1 (YLR190W), Mmr1p
- MSC3 (YLR219W), Msc3p
- RCK2 (YLR248W), serine/threonine protein kinase RCK2
- GSY2 (YLR258W), glycogen (starch) synthase GSY2
- PIG1 (YLR273C), protein phosphatase regulator PIG1
- CDC3 (YLR314C), septin CDC3
- BUD6 (YLR319C), formin-mediated actin nucleation enhancer
- VRP1 (YLR337C), Vrp1p
- BUD8 (YLR353W), Bud8p
- RSC2 (YLR357W), Rsc2p
- ROM2 (YLR371W), Rho family guanine nucleotide exchange factor ROM2
- VIP1 (YLR410W), inositol polyphosphate kinase VIP1
- SIR3 (YLR442C), chromatin-silencing protein SIR3
- NBP1 (YLR457C), Nbp1p
- PPZ1 (YML016C), salt homeostasis regulator
- PSP2 (YML017W), Psp2p
- YOX1 (YML027W), Yox1p
- USA1 (YML029W), Usa1p
- SRC1 (YML034W), Src1p
- NTE1 (YML059C), lysophospholipase
- TEM1 (YML064C), Ras family GTPase TEM1
- TCB3 (YML072C), Tcb3p
- WAR1 (YML076C), War1p
- TSL1 (YML100W), trehalose 6-phosphate synthase/phosphatase complex subunit
- PHO84 (YML123C), phosphate transporter PHO84
- CDC5 (YMR001C), polo kinase CDC5
- TAF4 (YMR005W), Taf4p
- MIH1 (YMR036C), putative tyrosine protein phosphatase MIH1
- AVO2 (YMR068W), Avo2p
- SEG1 (YMR086W), Seg1p
- EPO1 (YMR124W), Epo1p
- PSO2 (YMR137C), DNA cross-link repair protein PSO2
- GYL1 (YMR192W), Gyl1p
- YMR196W, uncharacterized protein
- ESC1 (YMR219W), Esc1p
- TRI1 (YMR233W), Tri1p
- GFD1 (YMR255W), Gfd1p
- TPS3 (YMR261C), trehalose 6-phosphate synthase/phosphatase complex subunit
- TDA1 (YMR291W), protein kinase TDA1
- SLM2 (YNL047C), phosphatidylinositol 4,5-bisphosphate-binding protein
- YNL058C, uncharacterized protein
- FKH2 (YNL068C), forkhead family transcription factor FKH2
- MLF3 (YNL074C), Mlf3p
- TOP2 (YNL088W), DNA topoisomerase 2
- POL1 (YNL102W), DNA-directed DNA polymerase alpha catalytic subunit POL1
- INP52 (YNL106C), phosphatidylinositol-3-/phosphoinositide 5-phosphatase INP52
- CBK1 (YNL161W), serine/threonine protein kinase CBK1
- SKO1 (YNL167C), Sko1p
- SQS1 (YNL224C), Sqs1p
- CNM67 (YNL225C), Cnm67p
- ELA1 (YNL230C), elongin A
- BNI4 (YNL233W), Bni4p
- SLA2 (YNL243W), Sla2p
- CAF120 (YNL278W), Caf120p
- CLA4 (YNL298W), serine/threonine protein kinase CLA4
- STB1 (YNL309W), Stb1p
- VNX1 (YNL321W), calcium/hydrogen antiporter
- SSK2 (YNR031C), mitogen-activated protein kinase kinase kinase SSK2
- ZRG17 (YNR039C), Zn(2+) transporter ZRG17
- FPK1 (YNR047W), serine/threonine protein kinase FPK1
- SIN3 (YOL004W), transcriptional regulator SIN3
- GAL11 (YOL051W), Gal11p
- NBA1 (YOL070C), Nba1p
- HRP1 (YOL123W), Hrp1p
- ALR1 (YOL130W), Mg(2+) transporter ALR1
- RTS1 (YOR014W), protein phosphatase 2A regulatory subunit RTS1
- CUE5 (YOR042W), ubiquitin-binding protein CUE5
- VHS3 (YOR054C), phosphopantothenoylcysteine decarboxylase complex subunit VHS3
- NOB1 (YOR056C), rRNA-binding endoribonuclease
- SGT1 (YOR057W), co-chaperone SGT1
- GYP1 (YOR070C), GTPase-activating protein GYP1
- WHI5 (YOR083W), transcriptional repressor WHI5
- NUP1 (YOR098C), FG-nucleoporin NUP1
- INP53 (YOR109W), phosphatidylinositol-3-/phosphoinositide 5-phosphatase INP53
- UBP2 (YOR124C), ubiquitin-specific protease UBP2
- RGA1 (YOR127W), GTPase-activating protein RGA1
- MED4 (YOR174W), Med4p
- GAC1 (YOR178C), protein phosphatase regulator GAC1
- BFR1 (YOR198C), Bfr1p
- RFC1 (YOR217W), replication factor C subunit 1
- HER1 (YOR227W), Her1p
- KIN4 (YOR233W), putative serine/threonine protein kinase KIN4
- ISW2 (YOR304W), DNA translocase
- HAP5 (YOR358W), Hap5p
- ULP1 (YPL020C), SUMO protease ULP1
- MUK1 (YPL070W), guanine nucleotide exchange factor MUK1
- MOT1 (YPL082C), DNA-binding ATPase
- SEC16 (YPL085W), COPII coat assembly protein SEC16
- BEM3 (YPL115C), GTPase-activating protein BEM3
- SPC29 (YPL124W), Spc29p
- FRK1 (YPL141C), protein kinase FRK1
- YPL150W, non-specific serine/threonine protein kinase
- CDC60 (YPL160W), leucine--tRNA ligase CDC60
- TCO89 (YPL180W), Tco89p
- IPL1 (YPL209C), aurora kinase
- FLC1 (YPL221W), flavin adenine dinucleotide transporter
- IQG1 (YPL242C), Iqg1p
- GAL4 (YPL248C), galactose-responsive transcription factor GAL4
- KAR9 (YPL269W), Kar9p
- RLF2 (YPR018W), Rlf2p
- MCM4 (YPR019W), MCM DNA helicase complex subunit MCM4
- CSR2 (YPR030W), Csr2p
- NOT5 (YPR072W), CCR4-NOT core subunit NOT5
- NVJ2 (YPR091C), Nvj2p
- SYT1 (YPR095C), Arf family guanine nucleotide exchange factor SYT1
- RGC1 (YPR115W), Rgc1p
- KAR3 (YPR141C), Kar3p
- ORC4 (YPR162C), origin recognition complex subunit 4
- BSP1 (YPR171W), Bsp1p
- CSA1 (YPR174C), Csa1p
